Relations of Homo sapiens OR2B6 in Comparative Toxicogenomics Database, through Pathway Commons

OR2B6 is affected by BKM120 [PMID 36139627]; Licochalcone B [PMID 33647349]; N(alpha)-methyl-L-tryptophan [PMID 31054353]; aflatoxin B1 [PMID 27153756]; benzo[a]pyrene [PMID 27901495]; methylisothiazolinone [PMID 31629900]; propanal [PMID 26079696]; sotorasib [PMID 36139627]; trametinib [PMID 36139627].